Hydrogen sulfide biosynthesis in Clostridium kluyveri (strain ATCC 8527 / DSM 555 / NBRC 12016 / NCIMB 10680 / K1)

Class: Sulfur metabolism

Sub-pathway: sulfite from sulfate
Step 2 of 3: Adenylyl-sulfate kinase, gene cysC (CKL_1799), UniProt A5N960, EC 2.7.1.25
  adenosine 5'-phosphosulfate + ATP = 3'-phosphoadenylyl sulfate + ADP + H(+) [RHEA:24152]
  Function: Catalyzes the synthesis of activated sulfate.
  Evidence for the pathway: by sequence model
